Type: synthetic organic

Targets:
1. cyclin A1 [CCNA1] (inhibitor, binding; pIC50 7.3; human; PMID 41721763)
2. cyclin B1 [CCNB1] (inhibitor, binding; pIC50 7.7; human; PMID 41721763)

Ligand: CIRc-014